Schema illustrating the role of cellular plasticity in NB immune evasion
Cellular Identity Crisis: RD3 Loss Fuels Plasticity and Immune Silence in Progressive Neuroblastoma. Poorvi Subramanian, et al. Adv Sci (Weinh). 2026 Apr;13(20). PMC13067867, F1

Schema illustrating the role of cellular plasticity in NB immune evasion. This schematic overview highlights how RD3‐loss orchestrates plasticity‐driven tumor immune editing. Therapy‐pressure acquired RD3‐loss prompts EMT induction in the primary tumor, which facilitates migratory and invasive behavior. Concurrently, Tu acquires stemness traits and maintains pluripotency, enabling lineage reprogramming and clonal expansion. These phenotypic transitions promote immune escape by downregulating antigen presentation molecules MHC I, MHC II, B2M, and upregulating immune checkpoint molecules PDL1, CD276, resulting in immune inactivation. Enhancing CD24 and GD2 promotes immune suppression by camouflage. The evolving tumors are characterized by reduced infiltration of effector Tc CD4, CD8; expansion of immune suppressive subsets Tregs, TAMs, and activation of adenosinergic pathway via CD39, A2AR, CD73. Imposingly, these changes transform the immune landscape from ‘hot’ state to an immune‐silent ‘cold’ state. ↑= upregulated; ↓= downregulated

Automatic matches of the figure's words to Homo sapiens gene names (unchecked): TAM, NANOG, SOX2, CDH1, CCL2, CD40, CD86, B2M, CD4, CD276, CD24
